Curated chemical-gene interactions, Comparative Toxicogenomics Database
Organism: Chrysemys picta

Interactions in context:
- the compound inhibits the reaction [[6-fluorotestosterone co-treated with Norgestrel] binds to and results in increased activity of AR protein] (PMID 33049310)
- the compound binds to and results in increased activity of ESR1 protein (PMID 33049310)

Compound: Linuron (MeSH D008044)
